mitogen-activated protein kinase kinase kinase
KEGG ortholog K11228
Symbol: STE11
EC: 2.7.11.25

## Pathways
  MAPK signaling pathway - yeast (map04011)

## Functional classification
  KEGG Orthology (KO) > Brite Hierarchies > Protein families: metabolism > Protein kinases
  Enzymes > 2. Transferases > 2.7  Transferring phosphorus-containing groups > 2.7.11  Protein-serine/threonine kinases > 2.7.11.25  mitogen-activated protein kinase kinase kinase
  Protein kinases > Serine/threonine kinases: STE group > STE11 family

## Genes in model organisms
  Saccharomyces cerevisiae (budding yeast): STE11
  Schizosaccharomyces pombe (fission yeast): byr2

## Cross-references
  COG: COG0515
  GO: 0004709

## References
  Zarrinpar A et al. Sho1 and Pbs2 act as coscaffolds linking components in the yeast high osmolarity MAP kinase pathway. Mol Cell 14:825-32 (2004) doi:10.1016/j.molcel.2004.06.011
